MNXR193073: N,N-dimethyl phenylurea N-demethylase

Reaction: 1-methyl-3-phenylurea + formaldehyde + 2 an oxidized ferredoxin [iron-sulfur] cluster + H2O = 2 a reduced ferredoxin [iron-sulfur] cluster + 2 H(+) + fenuron + O2
Mass and charge balanced.
Compounds:
- 1-methyl-3-phenylurea (MNXM1120446; chebi:157705), C8H10N2O, charge 0, SMILES CNC(=O)NC1=CC=CC=C1
- formaldehyde (MNXM1364673; chebi:16842), CH2O, charge 0, SMILES [H]C([H])=O
- an oxidized ferredoxin [iron-sulfur] cluster (MNXM178; metacycM:Oxidized-ferredoxins), Fe2S2*8, charge 2, SMILES [*][*][Fe+3]1([*][*])[S-2][Fe+3]([*][*])([*][*])[S-2]1
- H2O (WATER; mnx:WATER), H2O, charge 0, SMILES [H]O[H]
- a reduced ferredoxin [iron-sulfur] cluster (MNXM169; metacycM:Reduced-ferredoxins), Fe2S2*8, charge 1, SMILES [*][*][Fe+2]1([*][*])[S-2][Fe+3]([*][*])([*][*])[S-2]1
- H(+) (MNXM1; mnx:PROTON), H, charge 1, SMILES [H+]
- fenuron (MNXM53262; chebi:5013), C9H12N2O, charge 0, SMILES CN(C)C(=O)NC1=CC=CC=C1
- O2 (MNXM735438; chebi:15379), O2, charge 0, SMILES O=O
EC numbers: 1.14.15.38 (N,N-dimethyl phenylurea N-demethylase)

The same reaction in each source database:
- MetaCyc RXN-21364: fenuron + 2 a reduced ferredoxin [iron-sulfur] cluster + dioxygen + 2 H+ => N-methyl-N'-phenylurea + formaldehyde + 2 an oxidized ferredoxin [iron-sulfur] cluster + H2O
